Pathway figure: EIF4A3-induced circTOLLIP promotes the progression of hepatocellular carcinoma via the miR-516a-5p/PBX3/EMT pathway
Paper: EIF4A3-induced circTOLLIP promotes the progression of hepatocellular carcinoma via the miR-516a-5p/PBX3/EMT pathway. Yachong Liu, et al. J Exp Clin Cancer Res. 2022;41:164. PMC9069765, F8
Possible Homo sapiens genes, matched automatically to the figure's text: TOLLIP, EIF4A3, PBX3, NDUFA13, COL6A2, PTX3, MATN3, CCN2
Possible Mus musculus genes, matched automatically to the figure's text: Tollip, It, Eif4a3, Pbx3, Col6a2, Ptx3, Matn3, Ccn2

Caption: Schematic diagram of the mechanism by which circTOLLIP promotes HCC progression. EIF4A3-induced circTOLLIP promotes the expression of PBX3 by sponging miR-516a-5p, in turn activating the PBX3/EMT signaling pathway and promoting the progression of HCC
